Monoalkylglycero-3-phospho-L-serine

SwissLipids class SLM:000055208.
Abbreviation: LPS(O-)
Synonyms: Lysophosphatidylserine (O-)
Parent class: Glycerophosphoserines
Formula: C6H11NO8P
SMILES: [NH3+][C@@H](COP([O-])(=O)OCC(CO[*])O[*])C([O-])=O
ChEBI: CHEBI:78879
Subclasses: 1-O-alkylglycero-3-phospho-L-serine; 1-O-(alk-1-enyl)-glycero-3-phospho-L-serine
Lipid structures in the class: 56